SLC9A9 (Homo sapiens): relations recorded in HumanCyc
Pathway Commons derived these pairs by rule from the database's reactions. Any PMIDs belong to those reactions, and may not test the pair.

SLC9A9 catalyses a step that follows the step catalysed by ATP1A1; ATP1A2; ATP1A3; ATP1A4; ATP1B1; ATP1B2; ATP1B3; FXYD2; NKAIN1; NKAIN2; NKAIN3; NKAIN4; SLC24A2 [PMID 9478004, 9856482, 10662833, 11294880, 12379639, 15522866 and 3 more]; SLC24A3 [PMID 9478004, 9856482, 10662833, 11294880, 12379639, 15522866 and 3 more]; SLC24A4 [PMID 9478004, 9856482, 10662833, 11294880, 12379639, 15522866 and 3 more]; SLC24A5; SLC8A1 [PMID 1374913, 8021246, 12406570, 15522866, 18621663, 20298697 and 1 more]; SLC8A2 [PMID 1374913, 8021246, 12406570, 15522866, 18621663, 20298697 and 1 more].
SLC9A9 catalyses a step that precedes the step catalysed by ATP1A1; ATP1A2; ATP1A3; ATP1A4; ATP1B1; ATP1B2; ATP1B3; FXYD2; NKAIN1; NKAIN2; NKAIN3; NKAIN4; SLC24A2; SLC24A3; SLC24A4; SLC24A5; SLC8A1; SLC8A2.
SLC9A9 controls transport of the chemical sodium(1+) [PMID 15522866].